Protoporphyrin-IX biosynthesis in Mycobacterium sp. (strain MCS)

Class: Porphyrin-containing compound metabolism

Sub-pathway: 5-aminolevulinate from L-glutamyl-tRNA(Glu)
Step 1 of 2: Glutamyl-tRNA reductase, gene hemA (Mmcs_0676), UniProt Q1BE87, EC 1.2.1.70
  (S)-4-amino-5-oxopentanoate + tRNA(Glu) + NADP(+) = L-glutamyl-tRNA(Glu) + NADPH + H(+) [RHEA:12344]
  Evidence for the pathway: by sequence model
Step 2 of 2: Glutamate-1-semialdehyde 2,1-aminomutase, gene hemL (Mmcs_0690), UniProt Q1BE73, EC 5.4.3.8
  (S)-4-amino-5-oxopentanoate = 5-aminolevulinate [RHEA:14265]
  Cofactors: pyridoxal 5'-phosphate
  Location: Cytoplasm
  Evidence for the pathway: by sequence model
